A drug

[Properties]
- Formula: C23H27Cl2N3O2. H2O
- Exact mass: 465.1586
- Mol weight: 466.4007

[Efficacy]
- Antipsychotic, Dopamine receptor partial agonist, Serotonin receptor agonist/antagonist

[Diseases]
- Schizophrenia
- Bipolar I disorder

[Targets]
- DRD2
- DRD3
- HTR1A
- HTR2A

[Pathways of the targets]
- Neuroactive ligand-receptor interaction (hsa04080)
- Serotonergic synapse (hsa04726)
- Dopaminergic synapse (hsa04728)

[Metabolism]
- Enzyme: CYP3A4, CYP2D6

[Interactions]
- Drug interaction

[Class]
- Neuropsychiatric agent
- DG03200  Antipsychotic agent
- DG03064  Atypical antipsychotic
- Metabolizing enzyme substrate
- DG01644  CYP2D6 substrate
- DG01633  CYP3A/CYP3A4 substrate
- DG02913  CYP3A4 substrate

This drug is Aripiprazole hydrate (JAN).
KEGG drug D10516
Also called: Aripiprazole monohydrate; Abilify maintena (TN)

[Classification]
- Anatomical Therapeutic Chemical (ATC) classification > N NERVOUS SYSTEM > N05 PSYCHOLEPTICS > N05A ANTIPSYCHOTICS > N05AX Other antipsychotics > N05AX12 Aripiprazole
- USP drug classification > Antidepressants > Antidepressants, Other > Aripiprazole
- USP drug classification > Antipsychotics > 2nd Generation/Atypical > Aripiprazole
- USP drug classification > Bipolar Agents > Bipolar Agents, Other > Aripiprazole
- Therapeutic category of drugs in Japan > 1  Agents affecting nervous system and sensory organs > 11  Agents affecting central nervous system > 117  Psychotropics > 1179  Others
- Drug groups > Neuropsychiatric agent > DG03200  Antipsychotic agent > DG03064  Atypical antipsychotic > DG00906  Aripiprazole
- Drug groups > Metabolizing enzyme substrate > DG01644  CYP2D6 substrate > DG00906  Aripiprazole
- Drug groups > Metabolizing enzyme substrate > DG01633  CYP3A/CYP3A4 substrate > DG02913  CYP3A4 substrate > DG00906  Aripiprazole
- Target-based classification of drugs > G Protein-coupled receptors > Rhodopsin family > Dopamine > DRD2
- Target-based classification of drugs > G Protein-coupled receptors > Rhodopsin family > Dopamine > DRD3
- Target-based classification of drugs > G Protein-coupled receptors > Rhodopsin family > Serotonin > HTR1A
- Target-based classification of drugs > G Protein-coupled receptors > Rhodopsin family > Serotonin > HTR2A
- Drug metabolizing enzymes and transporters [br08309.html] > Drug metabolizing enzymes

[Comment]
- Phenylpiperazine derivative
- Therapeutic category: 1179
- ATC code: N05AX12
- Chemical structure group: DG00906
- Product (DG00906): D01164<JP/US> D10364<US> D10516<JP/US>

[Cross-references]
- CAS: 851220-85-4
- PubChem: 172232609
